Compound: N-Acetyl-D-glucosamine 6-phosphate
KEGG compound C00357

Properties:
* Formula: C8H16NO9P
* Exact mass: 301.0563
* Mol weight: 301.19

Reactions:
* ATP + N-Acetyl-D-glucosamine <=> ADP + N-Acetyl-D-glucosamine 6-phosphate (R01201, EC 2.7.1.59)
* Acetyl-CoA + D-Glucosamine 6-phosphate <=> CoA + N-Acetyl-D-glucosamine 6-phosphate (R02058, EC 2.3.1.4)
* N-Acetyl-D-glucosamine 6-phosphate + H2O <=> D-Glucosamine 6-phosphate + Acetate (R02059, EC 3.5.1.25)
* N-Acetyl-D-glucosamine 6-phosphate <=> N-Acetyl-D-mannosamine 6-phosphate (R02087, EC 5.1.3.9)
* Protein N(pi)-phospho-L-histidine + N-Acetyl-D-glucosamine <=> Protein histidine + N-Acetyl-D-glucosamine 6-phosphate (R05199, EC 2.7.1.193)
* N-Acetyl-D-glucosamine 6-phosphate <=> N-Acetyl-alpha-D-glucosamine 1-phosphate (R08193, EC 5.4.2.3)
* (R)-Lactate + N-Acetyl-D-glucosamine 6-phosphate <=> N-Acetylmuramic acid 6-phosphate + H2O (R08555, EC 4.2.1.126)

Pathways:
* Amino sugar and nucleotide sugar metabolism (map00520)
* Metabolic pathways (map01100)
* Biosynthesis of nucleotide sugars (map01250)
* Phosphotransferase system (PTS) (map02060)

Modules:
* UDP-GlcNAc biosynthesis, eukaryotes, Fru-6P => UDP-GlcNAc (M00892)
* UDP-GlcNAc biosynthesis, GlcNAc => UDP-GlcNAc (M01003)

Cross-references:
* PubChem: 3650
* ChEBI: 15784
* PDB-CCD: 16G[PDBj] 4QY[PDBj]
* J-GLOBAL: J1.734.828K
